A human gene variant entry

## Variations
mutations; OmimVar: 139390

## Networks
Neuroactive ligand signaling (nt06544)

## Diseases
Neurodevelopmental disorder with hypotonia and dysmorphic facies (H02885)

The variant described above: GNB2 gain-of-function mutation
KEGG variant 2783v1, Homo sapiens
Type: Gain of function
Gene: GNB2  guanine nucleotide-binding protein G(I)/G(S)/G(T) subunit beta-2

## References
Stallmeyer B et al. A Mutation in the G-Protein Gene GNB2 Causes Familial Sinus Node and Atrioventricular Conduction Dysfunction. Circ Res 120:e33-e44 (2017) doi:10.1161/CIRCRESAHA.116.310112
Fukuda T et al. Exome reports A de novo GNB2 variant associated with global developmental delay, intellectual disability, and dysmorphic features. Eur J Med Genet 63:103804 (2020) doi:10.1016/j.ejmg.2019.103804
